Glutathione Metabolism in Homo sapiens
Subsystem of iAB_RBC_283, a genome-scale metabolic model of Homo sapiens. It holds 5 reactions and 9 genes.

- 5 L Glutamyl L alanine [extracellular space] → 5-Oxoproline [cytosol] + L-Alanine [cytosol]. Gamma-glutamylcyclotransferase, encoded by GGCT [Gctg_AT1].
- 5-Oxoproline + ATP + 2 H2O → ADP + L-Glutamate + H+ + Phosphate in the cytosol. 5-Oxoproline amidohydrolase (ATP-hydrolysing) (ir) (EC 3.5.2.9), encoded by OPLAH [Oplah_AT1].
- ATP + L-Cysteine + L-Glutamate → ADP + Gamma-L-Glutamyl-L-cysteine + H+ + Phosphate in the cytosol. Gamma-glutamylcysteine synthetase (EC 6.3.2.2), encoded by GCLM [Gclm_AT1] and GCLC [Gclc_AT1].
- ATP + Gamma-L-Glutamyl-L-cysteine + Glycine → ADP + Reduced glutathione + H+ + Phosphate in the cytosol. Glutathione synthetase (EC 6.3.2.3), encoded by GSS [Gss_AT1].
- 2 Reduced glutathione + Hydrogen peroxide → Oxidized glutathione + 2 H2O in the cytosol. Glutathione peridoxase (EC 1.11.1.9), encoded by PRDX2 [Prdx2_AT3] or PRDX1 [Prdx1_AT1] or PRDX1 [Prdx1_AT2] or GPX1 [Gpx1_AT2] or PRDX1 [Prdx1_AT3] or GPX1 [Gpx1_AT1] or GPX4 [Gpx4_AT1] or PRDX2 [Prdx2_AT1] or PRDX2 [Prdx2_AT2].